Text mining of the figure suggests these Homo sapiens genes: ATP8A2, FLVCR1, F11, PTCRA, MDH2, PDC, PNKD, OPRK1

Caption: Metabolic pathways associated with adaptation to excess glycerol and mycobacterial biofilm formation. (A) Slow-growing mycobacteria respond to excess glycerol by reprogramming the respiratory chain, downregulating ATP production, and boosting the glycolysis [see (B) for details]. The pyruvate is proposed to be assimilated into at least four pathways (indicated by box). Proteomics-revealed enzymes participating these pathways were colored (green for upregulation and red for downregulation under excess glycerol). The uptake of glutamine by GlnQ is proposed to occur in the presence of extracellular glutamine. The activation of these pyruvate-assimilating pathways not only prevents the overaccumulation of pyruvate (and thus the toxic methylglyoxal) but also may promote mycobacterial biofilm growth. (B) Both the glycolytic pathway and methylglyoxal detoxification pathway are enhanced in the presence of excess glycerol, leading to enhanced production of the end product pyruvate. Related proteins identified by proteomic analysis were indicated and colored. In particular, PckA, catalyzing predominantly the gluconeogenesis, was downregulated. Mdh, malate dehydrogenase; Fum, fumarate hydratase; Pca, pyruvate carboxylase; Mez, malic enzyme; PDC, pyruvate dehydrogenase complex; CitA, citrate synthase II; Kgd, alpha-ketoglutarate decarboxylase; DlaT, dihydrolipoamide acyltransferase; LpdC, dihydrolipoamide dehydrogenase; GltD, glutamate synthase (small subunit); GlnA1, glutamine synthetase; GlnQ, probable glutamine transporter; Pta, phosphate acetyl-transferase; AckA, acetate kinase; Glpk, glycerol kinase; Pgk, phosphoglycerate kinase; Gpm1, phosphoglycerate mutase 1; PykA, pyruvate kinase; Rv0911, putative glyoxalase; LldD2, lactate dehydrogenase; PckA, phosphoenolpyruvate carboxykinase.
Paper: Cpn60.1 (GroEL1) Contributes to Mycobacterial Crabtree Effect: Implications for Biofilm Formation. Sheng Zeng, et al. Front Microbiol. 2019;10:1149. PMC6579834, F8
Pathway figure: Metabolic pathways associated with adaptation to excess glycerol and mycobacterial biofilm formation
